apoptotic chromatin condensation inducer in the nucleus
KEGG ortholog K12875
Symbol: ACIN1, ACINUS

Pathways:
* Nucleocytoplasmic transport (map03013)
* mRNA surveillance pathway (map03015)
* Spliceosome (map03040)

Functional classification:
* KEGG Orthology (KO) > Brite Hierarchies > Protein families: genetic information processing > Messenger RNA biogenesis
* KEGG Orthology (KO) > Brite Hierarchies > Protein families: genetic information processing > Spliceosome
* Messenger RNA biogenesis > Eukaryotic type > mRNA surveillance and transport factors > Transport factors > EJC complex
* Spliceosome > Complex C > Other components > EJC/TREX

Genes in model organisms:
* Homo sapiens (human): ACIN1
* Mus musculus (house mouse): Acin1
* Drosophila melanogaster (fruit fly): Acn
* Caenorhabditis elegans (nematode): acin-1
* Arabidopsis thaliana (thale cress): AT4G39680
* Rattus norvegicus (rat): Acin1
* Danio rerio (zebrafish): acin1b, acin1a
* Oryza sativa japonica (Japanese rice): 4332988, 4343967

Cross-references:
* TC: 3.A.18.1

References:
* Sahara S et al. Acinus is a caspase-3-activated protein required for apoptotic chromatin condensation. Nature 401:168-73 (1999) doi:10.1038/43678
* Tange TO et al. Biochemical analysis of the EJC reveals two new factors and a stable tetrameric protein core. RNA 11:1869-83 (2005) doi:10.1261/rna.2155905
